Organism: Homo sapiens

Regulation collected from pathway and interaction resources:
HOXB8 (Homeobox protein Hox-B8) activates [this gene product] [HPRD, SIGNOR; PMID 11571641]
AR (Androgen receptor) regulates transcription of [this gene product] [HTRIdb; PMID 20610535]
FOXP3 (Forkhead box protein P3) regulates transcription of [this gene product] [HTRIdb; PMID 20554955]
hsa-let-7c-5p targets the mRNA of [this gene product] [miRTarBase; PMID 32487167]
hsa-miR-181a-5p targets the mRNA of [this gene product] [miRTarBase; PMID 22251480]
hsa-miR-181b-5p targets the mRNA of [this gene product] [miRTarBase; PMID 22251480]
hsa-miR-4458 targets the mRNA of [this gene product] [miRTarBase; PMID 32157373]
hsa-miR-495-3p targets the mRNA of [this gene product] [miRTarBase, ncRDeathDB; PMID 23132946]
hsa-miR-495-5p targets the mRNA of [this gene product] [ncRDeathDB; PMID 23132946]
hsa-miR-98 targets the mRNA of [this gene product] [miRTarBase; PMID 28124208]
Binding partners, no direction known: AGTRAP [HPRD, HuRI, SPIKE; PMID 16189514]; HOXA9 [HPRD, InnateDB; PMID 10082572]

Intercellular roles and location: intracellular

Target: PBX3
Identifier: P40426
Protein name: Pre-B-cell leukemia transcription factor 3